Possible Homo sapiens genes, matched automatically to the figure's text: AR

Caption: Adverse Outcome Pathway (AOP) network for chemicals that disrupt androgen receptor mediated cellular signaling leading to adverse effects on development of the male reproductive tract resulting from in utero exposure. The red-outlined key event indicates the critical node that links the various molecular initiating events (MIEs) to the downstream adverse outcomes. DHT=dihydrotestosterone, AR=androgen receptor, CYP=cytochrome P450, HMG-CoA=3-hydroxy-3-methyl-glutaryl coenzyme A
Paper: Mixed “anti-androgenic” chemicals at low individual doses produce reproductive tract malformations in the male rat. Justin M. Conley, et al. Toxicol Sci. 2018 Jul 1;164(1):166-178. PMC6677127, F1
Pathway figure: Adverse Outcome Pathway (AOP) network for chemicals that disrupt androgen receptor mediated cellular signaling leading to adverse effects on development of the male reproductive tract resulting from in utero exposure
